Curated model of A. baumannii ATCC 19606 (BioModels MODEL2406250008): Steroid degradation
Organism: Acinetobacter baumannii ATCC 19606 = CIP 70.34 = JCM 6841
1 reaction and 1 gene.

1. Cholesterol:oxygen oxidoreductase, EC 1.1.3.6
   Oxygen + Cholesterol -> Hydrogen peroxide + Cholest-4-en-3-one  (cytoplasm)
   Genes: PROKKA_03346